Compound: Dimethipin
KEGG compound C18719
Also called: 2,3-Dihydro-5,6-dimethyl-1,4-dithiine 1,1,4,4-tetraoxide

## Properties
Formula: C6H10O4S2
Exact mass: 210.0021
Mol weight: 210.28

## Classification
Pesticides > Pesticides > Herbicides > Others

## Cross-references
CAS: 55290-64-7
PubChem: 124489393
ChEBI: 81912
